4-iodo-2,5-dimethoxyphenylisopropylamine
Mus musculus, Comparative Toxicogenomics Database, MeSH C015952

4-iodo-2,5-dimethoxyphenylisopropylamine results in increased expression of mRNA:
- Bdnf, Egr1, Ptgs2 (PMID 24889602)

4-iodo-2,5-dimethoxyphenylisopropylamine results in increased activity of protein:
- Gnai1, Gnai3, Gnaz (PMID 29748632)

4-iodo-2,5-dimethoxyphenylisopropylamine results in increased expression of protein:
- Egr2 (PMID 32980479)
- Fos (PMID 24586556)

4-iodo-2,5-dimethoxyphenylisopropylamine results in increased phosphorylation of protein:
- Ppp1r1b (PMID 11880652)

Interactions in context:
- ADCYAP1 gene mutant form promotes the reaction [4-iodo-2,5-dimethoxyphenylisopropylamine results in increased expression of FOS protein] (PMID 24586556)
- ADCYAP1 gene mutant form results in increased susceptibility to 4-iodo-2,5-dimethoxyphenylisopropylamine (PMID 24586556)
- Poly I-C promotes the reaction [4-iodo-2,5-dimethoxyphenylisopropylamine results in increased expression of BDNF mRNA] (PMID 24889602)
- [Poly I-C results in increased susceptibility to 4-iodo-2,5-dimethoxyphenylisopropylamine] which results in increased expression of BDNF mRNA (PMID 24889602)
- Poly I-C promotes the reaction [4-iodo-2,5-dimethoxyphenylisopropylamine results in increased expression of EGR1 mRNA] (PMID 24889602)
- [Poly I-C results in increased susceptibility to 4-iodo-2,5-dimethoxyphenylisopropylamine] which results in increased expression of EGR1 mRNA (PMID 24889602)
- Risperidone inhibits the reaction [Toluene promotes the reaction [4-iodo-2,5-dimethoxyphenylisopropylamine results in increased expression of EGR2 protein]] (PMID 32980479)
- Toluene promotes the reaction [4-iodo-2,5-dimethoxyphenylisopropylamine results in increased expression of EGR2 protein] (PMID 32980479)
- Risperidone inhibits the reaction [Toluene promotes the reaction [4-iodo-2,5-dimethoxyphenylisopropylamine results in increased expression of FOS protein]] (PMID 32980479)
- Toluene promotes the reaction [4-iodo-2,5-dimethoxyphenylisopropylamine results in increased expression of FOS protein] (PMID 32980479)
- Dronabinol promotes the reaction [4-iodo-2,5-dimethoxyphenylisopropylamine results in increased activity of GNAI1 protein] (PMID 29748632)
- Sirolimus inhibits the reaction [Dronabinol promotes the reaction [4-iodo-2,5-dimethoxyphenylisopropylamine results in increased activity of GNAI1 protein]] (PMID 29748632)
- Dronabinol promotes the reaction [4-iodo-2,5-dimethoxyphenylisopropylamine results in increased activity of GNAI3 protein] (PMID 29748632)
- Sirolimus inhibits the reaction [Dronabinol promotes the reaction [4-iodo-2,5-dimethoxyphenylisopropylamine results in increased activity of GNAI3 protein]] (PMID 29748632)
- [Dronabinol results in increased susceptibility to 4-iodo-2,5-dimethoxyphenylisopropylamine] which results in increased activity of GNAO1 protein (PMID 29748632)
- Dronabinol promotes the reaction [4-iodo-2,5-dimethoxyphenylisopropylamine results in increased activity of GNAZ protein] (PMID 29748632)
- Sirolimus inhibits the reaction [Dronabinol promotes the reaction [4-iodo-2,5-dimethoxyphenylisopropylamine results in increased activity of GNAZ protein]] (PMID 29748632)
- 4-iodo-2,5-dimethoxyphenylisopropylamine inhibits the reaction [Ketanserin binds to HTR2A protein] (PMID 29748632)
- [Alprenolol co-treated with Cocaine] affects the reaction [HTR2A protein results in increased susceptibility to 4-iodo-2,5-dimethoxyphenylisopropylamine] (PMID 8392199)
- Cocaine inhibits the reaction [HTR2A protein results in increased susceptibility to 4-iodo-2,5-dimethoxyphenylisopropylamine] (PMID 8392199)
- HTR2A protein results in increased susceptibility to 4-iodo-2,5-dimethoxyphenylisopropylamine (PMID 8392199)
- [Yohimbine co-treated with Cocaine] affects the reaction [HTR2A protein results in increased susceptibility to 4-iodo-2,5-dimethoxyphenylisopropylamine] (PMID 8392199)
- Poly I-C promotes the reaction [4-iodo-2,5-dimethoxyphenylisopropylamine results in increased expression of PTGS2 mRNA] (PMID 24889602)
- [Poly I-C results in increased susceptibility to 4-iodo-2,5-dimethoxyphenylisopropylamine] which results in increased expression of PTGS2 mRNA (PMID 24889602)

Effects on cell and tissue processes:
- 4-iodo-2,5-dimethoxyphenylisopropylamine results in increased adult behavior, in Head (PMID 26963248)
- nuciferine inhibits the reaction [4-iodo-2,5-dimethoxyphenylisopropylamine results in increased adult behavior], in Head (PMID 26963248)
- 4-iodo-2,5-dimethoxyphenylisopropylamine results in increased Gi/o-coupled serotonin receptor activity, in Cerebral Cortex (PMID 29748632)
- Dronabinol promotes the reaction [4-iodo-2,5-dimethoxyphenylisopropylamine results in increased Gi/o-coupled serotonin receptor activity], in Cerebral Cortex (PMID 29748632)
- Sirolimus inhibits the reaction [Dronabinol promotes the reaction [4-iodo-2,5-dimethoxyphenylisopropylamine results in increased Gi/o-coupled serotonin receptor activity]], in Cerebral Cortex (PMID 29748632)
- 4-iodo-2,5-dimethoxyphenylisopropylamine results in increased Gq/11-coupled serotonin receptor activity, in Cerebral Cortex (PMID 29748632)
- 4-iodo-2,5-dimethoxyphenylisopropylamine results in increased multicellular organismal movement, in Head (PMID 32980479)
- Risperidone inhibits the reaction [4-iodo-2,5-dimethoxyphenylisopropylamine results in increased multicellular organismal movement], in Head (PMID 32980479)
- Toluene promotes the reaction [4-iodo-2,5-dimethoxyphenylisopropylamine results in increased multicellular organismal movement], in Head (PMID 32980479)
- 4-iodo-2,5-dimethoxyphenylisopropylamine affects neuronal signal transduction, in Prefrontal Cortex (PMID 32980479)
- Risperidone inhibits the reaction [Toluene affects the reaction [4-iodo-2,5-dimethoxyphenylisopropylamine affects neuronal signal transduction]], in Prefrontal Cortex (PMID 32980479)
- Toluene affects the reaction [4-iodo-2,5-dimethoxyphenylisopropylamine affects neuronal signal transduction], in Prefrontal Cortex (PMID 32980479)
- 4-iodo-2,5-dimethoxyphenylisopropylamine results in decreased prepulse inhibition (PMID 29748632)
- [ADCYAP1 gene mutant form results in increased susceptibility to 4-iodo-2,5-dimethoxyphenylisopropylamine] which affects prepulse inhibition (PMID 24586556)
- Dronabinol promotes the reaction [4-iodo-2,5-dimethoxyphenylisopropylamine results in decreased prepulse inhibition] (PMID 29748632)
- Sirolimus inhibits the reaction [Dronabinol promotes the reaction [4-iodo-2,5-dimethoxyphenylisopropylamine results in decreased prepulse inhibition]] (PMID 29748632)
